Organism: Homo sapiens
Assembly: Heterotetramer.

Components:
- heme (CHEBI:30413), 4 copies
- HBZ (Hemoglobin subunit zeta, UniProt P02008), 2 copies
- HBG2 (Hemoglobin subunit gamma-2, UniProt P69892), 2 copies

Disease: Hemoglobinopathy Toms River [MONDO:0017238]: a form of neonatal cyanosis, characterized by symptoms in the fetus and neonate. Caused by a defect in the fetal hemoglobin chain, which causes reduced affinity for oxygen due to steric inhibition of oxygen binding and/or due to increased oxidation of the fetal hemoglobin molecule to methemoglobin (Hb FM). Some patients develop anemia resulting from increased destruction of red cells containing abnormal or unstable hemoglobin. Resolves spontaneously by 5 to 6 months of age or earlier, as the adult beta-globin (HBB) chain is produced and replaces the fetal gamma-globin chain.; Hereditary persistence of fetal hemoglobin - beta-thalassemia (HPFH) [MONDO:0018749]: Characterized by high hemoglobin (Hb) F levels and an increased number of fetal-Hb-containing-cells.
Evidence: physical interaction evidence used in manual assertion (ECO:0000353); intact:EBI-9208365
References: PMID 11159543, PMID 7543751, PMID 19740759, PMID 6683087

Complex: Hemoglobin Portland-1 Variant 2 complex
Complex Portal accession: CPX-2931
Also called: Haemoglobin Portland-1 complex; embryonic hemoglobin Portland-1 complex; Hemoglobin zeta-gamma complex; HBZ-HBG2 complex; HBZ-HBG2 heterotetramer; embryonic hemoglobin zeta-gamma complex; embryonic hemoglobin Portland-I complex; HBZ-HBG complex

Embryonic hemoglobin Portland-1 complex is found during early embryonic development, predominantly in the yolk sac. It is linked to severe alpha-thalassemia. Has reduced oxygen binding and transport capacity.

Properties: Two zeta chains and two gamma chains. Each chain has a heme b group attached to it containing either an Fe2+ or Fe3+ ion. Oxygen only binds to Fe2+ ions, not Fe3+ ions. CO2 binds directly to the protein chains and therefore does not compete with oxygen binding. MW = 64 kD

Gene Ontology: oxygen transporter activity (GO:0005344); carbon dioxide transport (GO:0015670); oxygen transport (GO:0015671); hemoglobin complex (GO:0005833); carbon dioxide binding (GO:1902670); oxygen binding (GO:0019825)